Reaction: NAD+ + H2O + 20-CHO-Leukotriene B4 <-> NADH + H+ + 20-COOH-Leukotriene B4 (SABIO-RK)

Homo sapiens: aldehyde dehydrogenase (NAD+) (EC 1.2.1.3), ALDH3A2 (P51648). Source: Identification of an aldehyde dehydrogenase in the microsomes of human polymorphonuclear leukocytes that metabolizes 20-aldehyde leukotriene B4 (PMID 2549038).
  - NAD+ + 20-CHO-Leukotriene B4 + H2O => 20-COOH-Leukotriene B4 + NADH + H+; tissue polymorphonuclear leukocyte; rate law Michaelis-Menten; pH 6.5, 37 °C; Vmax 1.118e-08 mol s^-1 g^-1, Km(20-CHO-Leukotriene B4) 1.2e-06 M, concentration(NAD+) 0.0001 M, concentration(20-CHO-Leukotriene B4) 0 to 4.3e-06 M
  - H2O + NAD+ + 20-CHO-Leukotriene B4 => H+ + NADH + 20-COOH-Leukotriene B4; tissue polymorphonuclear leukocyte; rate law Michaelis-Menten; pH 6.5, 37 °C; concentration(NAD+) 0 to 0.0001 M, concentration(20-CHO-Leukotriene B4) 1e-06 M, Km(NAD+) 2.33e-05 M
  - 20-CHO-Leukotriene B4 + H2O + NAD+ => NADH + H+ + 20-COOH-Leukotriene B4; tissue polymorphonuclear leukocyte; rate law Michaelis-Menten; pH 6.5, 37 °C; Vmax 1.591e-08 mol s^-1 g^-1, Km(20-CHO-Leukotriene B4) 4.5e-06 M, concentration(NAD+) 0.0001 M, concentration(20-CHO-Leukotriene B4) 0 to 4e-06 M
  - H2O + NAD+ + 20-CHO-Leukotriene B4 => 20-COOH-Leukotriene B4 + NADH + H+; tissue polymorphonuclear leukocyte; rate law Michaelis-Menten; pH 6.5, 37 °C; concentration(NAD+) 0.0001 M, Km(20-CHO-Leukotriene B4) 2.4e-06 ± 8e-07 M, Vmax 1.356e-08 ± 2.277e-09 mol s^-1 g^-1, concentration(20-CHO-Leukotriene B4) 0 to 4.3e-06 M